EC 2.3.2.23: E2 ubiquitin-conjugating enzyme (BRENDA) (part 2 of 5)
Reaction: S-ubiquitinyl-[E1 ubiquitin-activating enzyme]-L-cysteine + [E2 ubiquitin-conjugating enzyme]-L-cysteine = [E1 ubiquitin-activating enzyme]-L-cysteine + S-ubiquitinyl-[E2 ubiquitin-conjugating enzyme]-L-cysteine
KM in Homo sapiens: 0.000073 mM for [ubiquitin-carrier-protein Ubc2b]-L-cysteine (mutant D576N, pH 7.5, temperature not specified in the publication) [Tokgoez 2006]; 0.000089 mM for [ubiquitin-carrier-protein Ubc2b]-L-cysteine (mutant K528A, pH 7.5, temperature not specified in the publication) [Tokgoez 2006]; 0.000111 mM for [ubiquitin-carrier-protein Ubc2b]-L-cysteine (wild-type, pH 7.5, temperature not specified in the publication) [Tokgoez 2006]; 0.000122 mM for [ubiquitin-carrier-protein Ubc2b]-L-cysteine (mutant D576E, pH 7.5, temperature not specified in the publication) [Tokgoez 2006]; 0.000135 mM for [ubiquitin-carrier-protein Ubc2b]-L-cysteine (mutant D576A, pH 7.5, temperature not specified in the publication) [Tokgoez 2006]; 0.0019 mM for [ubiquitin carrier protein Ubc4]-L-cysteine (pH 7.5, 25°C) [Wee 2000]; analysis of binding affinity between O6-methylguanine-DNA methyltransferase (MGMT)and E2 ubiquitin conjugating enzymes [Hsu 2018]; initial rates for UBL transfer from the E1 to the E2 enzymes are determined at different E2 concentrations and are fitted using non-linear regression to the Michaelis-Menten model or to a substrate inhibition effect equation. Data, fitted to the Michaelis-Menten model, shows that wild-type UBE2Z, and mutants UBE2ZLB and UBE2ZNter display similar catalytic rates during ubiquitin loading, Enzyme kinetics for UBL loading on UBE2Z variants, overview [Schelpe 2016]; Michaelis constants for wild-type and mutant E2-E3 pairs, E2 is Ube2R2 and E3 is Rbx1, overview [Hill 2016]; 1 mM for S-ubiquitinyl-[E1 ubiquitin-activating enzyme]-L-cysteine (about, pH 7.5, temperature not specified in the publication) [Hill 2016]; 0.2203 mM for [UBE2W]-S-ubiquitinyl-L-cysteine (37°C, pH not specified in the publication) [Kanack 2020]; 0.3014 mM for [UBE2W]-S-ubiquitinyl-L-cysteine (presence of the U-box domain of E3 enzyme CHIP, 37°C, pH not specified in the publication) [Kanack 2020]
kcat in Homo sapiens: 0.01-1 s-1 for [ubiquitin-carrier-protein Ubc2b]-L-cysteine (mutant K528A, pH 7.5, temperature not specified in the publication) [Tokgoez 2006]; 0.022 s-1 for [ubiquitin-carrier-protein Ubc2b]-L-cysteine (mutant D576N, pH 7.5, temperature not specified in the publication) [Tokgoez 2006]; 0.1 s-1 for [ubiquitin-carrier-protein Ubc2b]-L-cysteine (mutant D576E, pH 7.5, temperature not specified in the publication) [Tokgoez 2006]; 0.12 s-1 for [ubiquitin-carrier-protein Ubc2b]-L-cysteine (mutant D576A, pH 7.5, temperature not specified in the publication) [Tokgoez 2006]; 3.4 s-1 for [ubiquitin-carrier-protein Ubc2b]-L-cysteine (wild-type, pH 7.5, temperature not specified in the publication) [Tokgoez 2006]; 0.072 s-1 for [ubiquitin carrier protein Ubc4]-L-cysteine (pH 7.5, 25°C) [Wee 2000]; 0.016 s-1 for [UBE2W]-S-ubiquitinyl-L-cysteine (37°C, pH not specified in the publication) [Kanack 2020]; 0.375 s-1 for [UBE2W]-S-ubiquitinyl-L-cysteine (presence of the U-box domain of E3 enzyme CHIP, 37°C, pH not specified in the publication) [Kanack 2020]
kcat/KM in Homo sapiens: 0.074 mM-1 s-1 for [UBE2W]-S-ubiquitinyl-L-cysteine (37°C, pH not specified in the publication) [Kanack 2020]; 1.244 mM-1 s-1 for [UBE2W]-S-ubiquitinyl-L-cysteine (presence of the U-box domain of E3 enzyme CHIP, 37°C, pH not specified in the publication) [Kanack 2020]
Function in Homo sapiens: physiological function (ubiquitin-conjugating enzyme UbcM2 is a regulator of transcription factor nuclear factor E2-related factor Nrf2. Nrf2 induces the expression of antioxidant gene products that neutralize reactive oxygen species and restore redox homeostasis Recombinant Nrf2 and UbcM2 form a complex upon alkylation of a non-catalytic cysteine in UbcM2, Cys-136. UbcM2 and Nrf2 form a nuclear complex utilizing the DNA binding Neh1 domain of Nrf2. UbcM2 can enhance the transcriptional activity of endogenous Nrf2 and Cys-136 and the active-site cysteine, Cys-145, jointly contribute to this regulation) [Plafker 2010]; physiological function (Some E2s possess N and/or C-terminal extensions that mediate E2-specific processes: class I, enzyme consists of the catalytic domain, without extensions, Class II, enzyme has a N-terminal extension, class III, enzyme has a C-terminal extension, class IV, enzyme has both, N- and C-terminal extensions, showing differences in function, subcellular localization, stabilization of the interaction with E1 enzymes, or modulation of the activity of the interacting E3) [van Wijk 2010]; physiological function (the family of ubiquitin-conjugating enzymes is characterized by the presence of a highly conserved ubiquitin-conjugating (UBC) domain) [van Wijk 2010]; physiological function (USE1 modifies itself with HLA-F adjacent transcript 10, i.e. FAT10, in cis, mainly at Lys323. Mutation of Lys323 to an arginine does not abolish auto-FAT10ylation of USE1, but every other lysine can instead be modified with FAT10. FAT10ylation of USE1 accelerates its proteasomal degradation. The USE1ΒFAT10 conjugate continues to be an active E2 enzyme) [Aichem 2014]; physiological function (E2 ubiquitin conjugating enzymes UBE2D1, UBE2D2, UBE2D3, UBE2D4, UBE2E1, UBE2E2, UBE2E3 and UBE2N interact non-hierarchically and exclusively with deubiquitylating enzyme OTUB1, i.e. Otubain-1) [Zulkifle 2013]; physiological function (reduction of Ubc9 protein levels by small interfering RNA attenuates hormonal activation of a mineralocorticoid receptor reporter construct as well as an endogenous target gene by mineralocorticoid receptor. A sumoylation-inactive mutant Ubc9 (C93S) similarly interacts with mineralocorticoid receptor and potentiates aldosterone-dependent mineralocorticoid receptor transactivation. An mineralocorticoid receptor mutant in which four lysine residues within sumoylation motifs are mutated into arginine (K89R/K399R/K494R/K953R) fails to be sumoylated, but Ubc9 similarly enhances transactivation by the mutant mineralocorticoid receptor. Coexpression of Ubc9 and steroid receptor coactivator SRC-1 synergistically enhances mineralocorticoid receptor-mediated transactivation in transient transfection assays) [Yokota 2007]
Function in Homo sapiens: physiological function (isoform TRIP12 catalyzes in vitro ubiquitination of ubiquitin fusion degradation substrates in conjunction with E1, E2, and E4 enzymes. Knockdown of TRIP12 stabilizes artificial ubiquitin fusion degradation substrates and physiological substrate, mutant ubiquitin UBB+1. TRIP12 knockdown reduces UBB+1-induced cell death in human neuroblastoma cells. Complementation of TRIP12 knockdown cells with the TRIP12 HECT domain mostly restores efficient degradation of ubiquitin fusion degradation substrates. The TRIP12 HECT domain directs ubiquitination of ubiquitin fusion degradation substrates in vitro and can be specifically cross-linked to the ubiquitin moiety of the substrates in vivo. A mutant ubiquitin that cannot be conjugated to other proteins is a substrate of the TRIP12 HECT domain both in vivo and in vitro) [Park 2009]; malfunction (knockdown of E2 enzymes delays ubiquitylation and degradation of mitochondrial substrates like p62 and the adaptor protein p62/SQSTM1. Depletion of UBE2R1 enhances the translocation of Parkin to, and clustering of, mitochondria) [Fiesel 2014]; physiological function (the cognate E2 coenzymes of E3 enzyme Parkin regulate the activation, translocation and enzymatic functions of Parkin during mitochondrial quality control. UBE2D family members and UBE2L3 redundantly charge the RING-HECT hybrid ligase Parkin with ubiquitin, resulting in its initial activation and translocation to mitochondria. UBE2N primarily mediates the proper clustering of mitochondria, a prerequisite for degradation. Depletion of UBE2R1 results in enhanced Parkin translocation and clustering upon mitochondrial uncoupling) [Fiesel 2014]; physiological function (E2 enzymes regulate activation and mitochondrial translocation of Parkin. UBE2L3 is able to charge Parkin with ubiquitin and are essential for its initial activation) [Fiesel 2014]; physiological function (study on energy landscapes during the initial phases of the ubiquitination reaction, on Ube2g2 in the free form and in complex with E3 enzyme gp78 domains RING and G2BR. Ube2g2 goes through a sequence of allosteric binding to gp78, transfer of Ub, and release from gp78 during the ubiquitination reaction. Ube2g2 dynamics is significantly modulated along this pathway, and the population distribution in the dynamic energy landscape drives the sequence of allosteric binding, catalysis and release) [Chakrabarti 2017]; molecular dynamics simulations of Ubc9 [Hewitt 2016]
Function in Homo sapiens: malfunction (in UBE2G2 knockout cells, sterol-stimulated degradation of squalene monooxygenase (SQLE) is partly attenuated, but that of 3-hydroxy-3-methylglutaryl coenzyme A reductase (HMGCR) is abolished) [Tan 2019]; malfunction (in UBE2J1 knockout cells, sterol-stimulated degradation of squalene monooxygenase (SQLE) and of 3-hydroxy-3-methylglutaryl coenzyme A reductase (HMGCR) are unaffected) [Tan 2019]; malfunction (in UBE2J2 knockout cells, sterol-stimulated degradation of squalene monooxygenase (SQLE), but not that of 3-hydroxy-3-methylglutaryl coenzyme A reductase (HMGCR), is largely attenuated. RNAi-mediated silencing of UBE2J2 expression in HepG2 cells also attenuates sterol-stimulated degradation of SQLE in a proteasome-dependent manner) [Tan 2019]; physiological function (MARCH6, an E3 ubiquitin ligase, specifically promotes cholesterol-stimulated ubiquitylation and subsequent proteasomal degradation of squalene monooxygenase (SQLE), but not of 3-hydroxy-3-methylglutaryl coenzyme A reductase (HMGCR). The sterol-dependent degradation machinery makes use of distinct E2 ubiquitin conjugating enzymes) [Tan 2019]; physiological function (UBE2J2 is a new regulator of cellular cholesterol homeostasis in mammalian cells. MARCH6, an E3 ubiquitin ligase, specifically promotes cholesterol-stimulated ubiquitylation and subsequent proteasomal degradation of squalene monooxygenase (SQLE), but not of 3-hydroxy-3-methylglutaryl coenzyme A reductase (HMGCR). The sterol-dependent degradation machinery makes use of distinct E2 ubiquitin conjugating enzymes. The ability of UBE2J2 to support SQLE degradation critically depends on its enzymatic activity. UBE2J2 as an important partner of MARCH6 in cholesterol-stimulated degradation of SQLE, thereby contributing to the complex regulation of cellular cholesterol homeostasis) [Tan 2019]; physiological function (ubiquitination process consists of three main steps: the first step is activation: ubiquitin is activated by an E1 ubiquitin-activating enzyme, which is dependent on ATP. The second step is conjugation: E2 ubiquitin-conjugating enzymes catalyze the transfer of ubiquitin from E1 to the active site cysteine of the E2 via a trans(thio)esterification reaction. The third step is ligation: E3 ubiquitin ligases catalyze the final step of the ubiquitination cascade. Most commonly, they create an isopeptide bond between a lysine of the target protein and the C-terminal glycine of ubiquitin. E2 ubiquitin-conjugating enzymes RAD6A and RAD6B are interacting with E3 ubiquitin ligase RNF168 and RAD18 in response to DNA damage, recombinant coexpression and interaction analysis, overview. Following the localization of E3 enzymes to DNA damage sites, the E2 enzymes are recruited to these sites, where they catalyze protein ubiquitination. DNA damage-induced foci of E2 ubiquitin-conjugating enzyme require E3 ubiquitin ligase for its formation in mammalian cells. RNF168 or RAD18 recruit RAD6A and RAD6B to DNA damage sites, the interaction is specific, no other E3 ligases intecat with Rad6A/Rad6B) [Wang 2016]
Function in Homo sapiens: physiological function (ubiquitination process consists of three main steps: the first step is activation: ubiquitin is activated by an E1 ubiquitin-activating enzyme, which is dependent on ATP. The second step is conjugation: E2 ubiquitin-conjugating enzymes catalyze the transfer of ubiquitin from E1 to the active site cysteine of the E2 via a trans(thio)esterification reaction. The third step is ligation: E3 ubiquitin ligases catalyze the final step of the ubiquitination cascade. Most commonly, they create an isopeptide bond between a lysine of the target protein and the C-terminal glycine of ubiquitin. E2 ubiquitin-conjugating enzymes RAD6A and RAD6B are interacting with E3 ubiquitin ligase RNF168 and RAD18 in response to DNA damage, recombinant coexpression and interaction analysis, overview. Following the localization of E3 enzymes to DNA damage sites, the E2 enzymes are recruited to these sites, where they catalyze protein ubiquitination. DNA damage-induced foci of E2 ubiquitin-conjugating enzyme require E3 ubiquitin ligase for its formation in mammalian cells. RNF168 or RAD18 recruit RAD6A and RAD6B to DNA damage sites, the interaction is specific, no other E3 ligases interact with Rad6A/Rad6B) [Wang 2016]; evolution (enzyme UBE2L3 belongs to the E2 family. Humans have around 35 ubiquitin E2 family members, all sharing a core ubiquitin conjugation (UBC) domain that spans roughly 150 residues. E2s are classified by their UBC domain extensions, class I E2s have only the core domain, classes II and III have N- or C-terminal extensions respectively, and class IV are extended at both ends) [Alpi 2016]; evolution (enzyme UBE2T belongs to the E2 family. Humans have around 35 ubiquitin E2 family members, all sharing a core ubiquitin conjugation (UBC) domain that spans roughly 150 residues. E2s are classified by their UBC domain extensions, class I E2s have only the core domain, classes II and III have N- or C-terminal extensions respectively, and class IV are extended at both ends) [Alpi 2016]; malfunction (mutation in UBE2T are involved in the Fanconi anaemia pathway. UBE2T is the E2 enzyme in the Fanconi anaemia pathway, the Fanconi anaemia ubiquitin signalling module. Analysis of E2 function in the Fanconi anaemia syndrome (FA) disease, patient phenotypes, detailed overview) [Alpi 2016]; metabolism (the enzyme is involved in the ubiquitin pathway. The E1 mediates ubiquitin activation in an energy-consuming step. The ubiquitin thioester is then transferred onto a catalytic cysteine of the E2 enzyme. RING-type E3s form a non-covalent complex with the E2-Ub thioester intermediate or, alternatively, ubiquitin is transferred to catalytic sites of HECT and RBR-type E3 ligases. The E3 enzymes ultimately catalyze ubiquitination of a substrate lysine. Ubiquitin signals can also be extended to form polyubiquitin chains) [Alpi 2016]
Function in Homo sapiens: structure-function overview of the E2 fold [Alpi 2016]; physiological function (ubiquitin signalling is a fundamental eukaryotic regulatory system, controlling diverse cellular functions. A cascade of E1, E2, and E3 enzymes is required for assembly of distinct signals, whereas an array of deubiquitinases and ubiquitin-binding modules edit, remove, and translate the signals. In the centre of this cascade sits the E2-conjugating enzyme, relaying activated ubiquitin from the E1 activating enzyme to the substrate, usually via an E3 ubiquitin ligase. Function of UBE2L3 with HOIL-1L-interacting protein (HOIP) in cancer. HOIL-1L is the haem-oxidized IRP2 ubiquitin ligase-1. Functional association of UBE2L3 with Parkinson's disease (PD). Parkin E3 ligase activity is auto-inhibited by the N-terminal UBL domain, which obscures the catalytic interaction between Parkin and the ubiquitin-loaded E2. Parkin apparently employs different E2 enzymes to generate distinct ubiquitin chain signals that mediate efficient mitophagy. The apparent redundant functions of UBE2L3 with other E2s may explain the current lack of any genetic association of UBE2L3 gene alterations with PD) [Alpi 2016]; physiological function (ubiquitin signalling is a fundamental eukaryotic regulatory system, controlling diverse cellular functions. A cascade of E1, E2, and E3 enzymes is required for assembly of distinct signals, whereas an array of deubiquitinases and ubiquitin-binding modules edit, remove, and translate the signals. In the centre of this cascade sits the E2-conjugating enzyme, relaying activated ubiquitin from the E1 activating enzyme to the substrate, usually via an E3 ubiquitin ligase. UBE2T has potential oncogenic and tumour suppressor function in carcinogenesis) [Alpi 2016]; malfunction (overexpression/knockdown of UBE2B enhances/reduces BCNU-mediated O6-methylguanine-DNA methyltransferase (MGMT) ubiquitination. UBE2B knockdown significantly increases 1,3-bis(2-chloroethyl)-1-nitrosourea (BCNU)cytotoxicity in NPC cells. Therefore, loss of UBE2B seems to disrupt ubiquitin-mediated degradation of alkylated MGMT. UBE2B knockdown reduces MGMT activity, suggesting that loss of UBE2B leads to the accumulation of deactivated MGMT and suppresses MGMT protein turnover in BCNU-treated cells) [Hsu 2018]; physiological function (ubiquitin-conjugating enzyme E2 B (UBE2B) is a regulator of O6-methylguanine-DNA methyltransferase (MGMT) ubiquitination mediated by 1,3-bis(2-chloroethyl)-1-nitrosourea (BCNU)in nasopharyngeal carcinoma (NPC) cells. BCNU enhances the interaction between MGMT, RAD18, and ubiquitinated UBE2B. The E3 ubiquitin ligase RAD18, a partner of UBE2B, is also involved in BCNU-mediated MGMT ubiquitination. UBE2B modulates sensitivity to BCNU in NPC cells by regulating MGMT ubiquitination. UBE2B and RAD18 facilitate and accelerate MGMT ubiquitination in vitro, and BCNU and O6-benzylguanine promote UBE2B/RAD18-induced MGMT ubiquitination) [Hsu 2018]
Function in Homo sapiens: evolution (humans have about 40 E2s that are involved in the transfer of Ub or Ub-like (Ubl) proteins (e.g. SUMO and NEDD8). Common functional and structural features that define unifying themes among E2s, overview. Highly specific chain builders such as Ube2N, Ube2S, and Ube2R1 can only transfer their conjugated Ub to another Ub molecule. This leads to a division of labor among E2s in which one E2 initiates or primes chain synthesis and a second E2 builds and extends the polyUb chain) [Stewart 2016]; evolution (humans have about 40 E2s that are involved in the transfer of Ub or Ub-like (Ubl) proteins (e.g., SUMO and NEDD8). Common functional and structural features that define unifying themes among E2s, overview. Highly specific chain builders such as Ube2N, Ube2S, and Ube2R1 can only transfer their conjugated Ub to another Ub molecule. This leads to a division of labor among E2s in which one E2 initiates or primes chain synthesis and a second E2 builds and extends the polyUb chain) [Stewart 2016]; evolution (humans have about 40 E2s that are involved in the transfer of Ub or Ub-like (Ubl) proteins (e.g., SUMO and NEDD8). Common functional and structural features that define unifying themes among E2s, overview. Highly specific chain builders such as Ube2N, Ube2S, and Ube2R1 can only transfer their conjugated Ub to another Ub molecule. This leads to a division of labor among E2s in which one E2 initiates or primes chain synthesis and a second E2 builds and extends the polyUb chain. Either Ube2C or a Ube2D family member transfers the first Ub onto human APC/C substrates and Ube2S then builds the K11-linked polyUb chains that are a hallmark of APC/C-mediated proteasomal degradation) [Stewart 2016]; malfunction (backside binding by accessory elements of the RING E3 Rad18 inhibits the intrinsic chain-forming activity of Ube2B, thus promoting monoubiquitylation of PCNA and histone 2B) [Stewart 2016]; malfunction (Disruption of specific interactions involving K48 on Ub and backside residues of the E2 by mutation of either Ub or E2 backside residues results in the rapid generation of K63-linked Ub chains by Ube2E3) [Stewart 2016]; malfunction (mutations designed to disrupt canonical E2/RING interactions that would involve the APC/C RING domain subunit (Apc11) do not affect activity) [Stewart 2016]; metabolism (ubiquitin-conjugating enzymes (E2s) are the central players in the trio of enzymes responsible for the attachment of ubiquitin (Ub) to cellular proteins) [Stewart 2016]
Function in Homo sapiens: metabolism (ubiquitin-conjugating enzymes (E2s) are the central players in the trio of enzymes responsible for the attachment of ubiquitin (Ub) to cellular proteins. E2 enzyme Ube2W (EC 2.3.2.25) can transfer Ub to the alpha-amino group of small lysine-less peptides but not to free lysine, whereas Ube2D3, for example, can transfer Ub to lysine but not to the alpha-amino group) [Stewart 2016]; metabolism (ubiquitin-conjugating enzymes (E2s) are the central players in the trio of enzymes responsible for the attachment of ubiquitin (Ub) to cellular proteins. E2 regulation mechanisms, overview) [Stewart 2016]; metabolism (ubiquitin-conjugating enzymes (E2s) are the central players in the trio of enzymes responsible for the attachment of ubiquitin (Ub) to cellular proteins. Either Ube2C or a Ube2D family member transfers the first Ub onto human APC/C substrates and Ube2S then builds the K11-linked polyUb chains that are a hallmark of APC/C-mediated proteasomal degradation. The APC/C appears to repurpose its RING subunit to bind and track the growing Ub chain during Ube2S-mediated catalysis, presumably inhibiting incorrect chain building by the promiscuous Ube2D E2s. E2 regulation mechanisms, overview) [Stewart 2016]; metabolism (ubiquitin-conjugating enzymes (E2s) are the central players in the trio of enzymes responsible for the attachment of ubiquitin (Ub) to cellular proteins. Enzyme UBE2J1 is involved in the ERAD pathway. E2 regulation mechanisms, overview) [Stewart 2016]; metabolism (ubiquitin-conjugating enzymes (E2s) are the central players in the trio of enzymes responsible for the attachment of ubiquitin (Ub) to cellular proteins. UBE2G2 is an E2 involved in the ERAD pathway. E2 regulation mechanisms, overview) [Stewart 2016]; metabolism (ubiquitin-conjugating enzymes (E2s) are the central players in the trio of enzymes responsible for the attachment of ubiquitin (Ub) to cellular proteins. Ube2R1 and its yeast counterpart Cdc34 are dedicated E2s for the large multi-subunit SCF (Skp/Cullin/F-Box) E3s that target proteins to the proteasome for degradation. Both of these enzymes also have an acidic C-terminal extension that interacts with a basic canyon on the cullin subunit of an SCF complex, helping to position the E2 near the RING subunit while allowing for rapid association and turnover in chain building. A disulfide bond formed between the Ub E1 Uba1 and the E2 Ube2R1 upon oxidative stress is associated with increased Ube2R1 substrate stability and delayed cell cycle progression. E2 regulation mechanisms, overview) [Stewart 2016]
Function in Homo sapiens: metabolism (ubiquitin-conjugating enzymes (E2s) are the central players in the trio of enzymes responsible for the attachment of ubiquitin (Ub) to cellular proteins. Ube2W (EC 2.3.2.25) appears to monoubiquitylate the RING E3 ligases TRIM5alpha and TRIM21, a prerequisite for their K63 polyubiquitylation by Ube2N/Ube2V2. E2 regulation mechanisms, overview) [Stewart 2016]; E2 structure-function analysis, overview [Stewart 2016]; E2 structure-function analysis, overview. Deletion of the N-terminal extension of Ube2E family members switches their (in vitro) activity from mono- to polyubiquitylation [Stewart 2016]; E2 structure-function analysis, overview. Enzyme UBE2NL has no catalytic cysteine [Stewart 2016]; E2 structure-function analysis, overview. K48-specific Ube2R1 has a short about 12 amino acid insertion proximal to the E2 active site that determines specificity [Stewart 2016]; E2 structure-function analysis, overview. K48-specific Ube2R2 has a short about 12 amino acid insertion proximal to the E2 active site that determines specificity [Stewart 2016]; E2 structure-function analysis, overview. Multi-subunit E3s make use of the E2 backside surface. The APC/C engages Ube2C using both a RING subunit Apc11 and the WHB domain of a cullin subunit Apc2, the latter interaction being via the E2's backside. While use of two subunits to recruit the E2 serves to ensure specificity for Ube2C, the additional interaction also appears to direct substrate ubiquitylation by reducing the degrees of freedom available for the E2/RING assembly [Stewart 2016]; E2 structure-function analysis, overview. Structures of E2-Ub bound to a HECT (NEDD4L) or RBR (HOIP) E3 reveal a Ube2D2-Ub conjugate in an open conformation, poised for transthiolation to the E3 active-site cysteine [Stewart 2016]; E2 structure-function analysis, overview. Ube2D3-Ub and Ube2N-Ub conjugates show an array of orientations that involve little or no contact between the E2 and ubiquitin (open states) and some conformations (closed states) that involve contacts between the Ub hydrophobic patch centered on Ub I44 and residues in the E2 crossover helix. Although Ube2D3-Ub and Ube2N-Ub conjugates are highly dynamic, the ensembles of conformations adopted by them are different in terms of the relative fraction of closed versus open states [Stewart 2016]; E2 structure-function analysis, overview. UBE2E3 can be thought of having an intrinsic ability to build polyUb chains that is inhibited by Ub binding on its backside. The two opposite effects of backside Ub binding suggest that it can act as either a throttle or a brake for chain building [Stewart 2016]
Function in Homo sapiens: E2 structure-function analysis, overview. Ube2G1 has a short about 12 amino acid insertion proximal to the E2 active site that determines specificity [Stewart 2016]; E2 structure-function analysis, overview. Ube2G2 has a short about 12 amino acid insertion proximal to the E2 active site that determines specificity. In the case of Ube2G2, binding of a non-RING region (G2BR) of its E3, gp78, to the backside of the UBC domain alters the acidic loop conformation, which is helical in the free E2 structure but is unwound in the G2BR-bound structure. The unwinding generates a series of interactions among E2, E3, and Ub that help stabilize a closed E2-Ub conformation to increase aminolysis reactivity. The requirement of an extra, allosteric interaction between Ube2G2 and gp78 ensures that the K48 chain-building E2 cannot work with any RING E3 it happens to contact. The human ERAD E3 ligase, gp78, uses the non-RING G2BR to interact with the backside of its E2, Ube2G2. G2BR binding in trans can increase the affinity of Ube2G2-Ub for the gp78 RING and can enhance both E3-dependent and E3-independent Ub transfer activity, suggesting cooperative allosteric interactions between RING and G2BR binding. The situation is different in the case of uncharged Ube2G2, which binds the E3 with lower affinity due to loss of some G2BR contacts, an effect that promotes dissociation of reacted (or inactive) E2 from the E3, allowing for exchange with active E2-Ub conjugate [Stewart 2016]; E2 structure-function analysis, overview. Ube2N-Ub conjugates show an array of orientations that involve little or no contact between the E2 and ubiquitin (open states) and some conformations (closed states) that involve contacts between the Ub hydrophobic patch centered on Ub I44 and residues in the E2 crossover helix. Although the Ube2N-Ub conjugates is highly dynamic, the ensembles of conformations adopted by it are different in terms of the relative fraction of closed versus open states [Stewart 2016]; E2 structure-function analysis, overview. Ube2S uses acidic residues in the final UBC domain helix to interact with the acceptor Ub and orient K11 towards the C-terminus of the donor Ub bound to its active site [Stewart 2016]; physiological function (humans have about 40 E2s that are involved in the transfer of Ub or Ub-like (Ubl) proteins (e.g. SUMO and NEDD8). Although the majority of E2s are only twice the size of Ub, this remarkable family of enzymes performs a variety of functional roles) [Stewart 2016]
Function in Homo sapiens: physiological function (humans have about 40 E2s that are involved in the transfer of Ub or Ub-like (Ubl) proteins (e.g. SUMO and NEDD8). Although the majority of E2s are only twice the size of Ub, this remarkable family of enzymes performs a variety of functional roles. Enzyme Ube2D1 is a promiscuous lysine- and cysteine-reactive E2) [Stewart 2016]; physiological function (humans have about 40 E2s that are involved in the transfer of Ub or Ub-like (Ubl) proteins (e.g. SUMO and NEDD8). Although the majority of E2s are only twice the size of Ub, this remarkable family of enzymes performs a variety of functional roles. Enzyme Ube2D3 is a promiscuous lysine- and cysteine-reactive E2) [Stewart 2016]; physiological function (humans have about 40 E2s that are involved in the transfer of Ub or Ub-like (Ubl) proteins (e.g. SUMO and NEDD8). Although the majority of E2s are only twice the size of Ub, this remarkable family of enzymes performs a variety of functional roles. Enzyme Ube2D4 is a promiscuous lysine- and cysteine-reactive E2) [Stewart 2016]; physiological function (humans have about 40 E2s that are involved in the transfer of Ub or Ub-like (Ubl) proteins (e.g. SUMO and NEDD8). Although the majority of E2s are only twice the size of Ub, this remarkable family of enzymes performs a variety of functional roles. Enzyme UBE2E1 is a monoubiquitylating E2 of its N-terminal extension) [Stewart 2016]; physiological function (humans have about 40 E2s that are involved in the transfer of Ub or Ub-like (Ubl) proteins (e.g. SUMO and NEDD8). Although the majority of E2s are only twice the size of Ub, this remarkable family of enzymes performs a variety of functional roles. Enzyme UBE2E1 is a monoubiquitylating E2 of its N-terminal extension. The E2 Ube2E3 regulates the activity of Nrf2, a transcription factor that induces expression of anti-oxidant genes to neutralize reactive oxygen species and restore redox homeostasis. Alkylation of non-catalytic C136 of Ube2E3 (to mimic its oxidation) results in constitutive binding of the E2 to Nrf2, increasing its half-life and thus its transcriptional activity. The regulation also depends on the catalytic activity of Ube2E3. Intriguingly, Ube2E3's C136 replaces the proline in a conserved HPN triad, which has been reported to be required for E2 activity) [Stewart 2016]; physiological function (humans have about 40 E2s that are involved in the transfer of Ub or Ub-like (Ubl) proteins (e.g. SUMO and NEDD8). Although the majority of E2s are only twice the size of Ub, this remarkable family of enzymes performs a variety of functional roles. Enzyme UBE2E2 is a monoubiquitylating E2 by of its N-terminal extension) [Stewart 2016]
Function in Homo sapiens: physiological function (humans have about 40 E2s that are involved in the transfer of Ub or Ub-like (Ubl) proteins (e.g. SUMO and NEDD8). Although the majority of E2s are only twice the size of Ub, this remarkable family of enzymes performs a variety of functional roles. Enzyme UBE2N is collaborating with proteins of the Ube2V family to build K63 Ub-chain. Ube2W (EC 2.3.2.25) appears to monoubiquitylate the RING E3 ligases TRIM5alpha and TRIM21, a prerequisite for their K63 polyubiquitylation by Ube2N/Ube2V2, Ube2N/Ube2V2 form a E2/E3 pair) [Stewart 2016]; physiological function (humans have about 40 E2s that are involved in the transfer of Ub or Ub-like (Ubl) proteins (e.g. SUMO and NEDD8). Although the majority of E2s are only twice the size of Ub, this remarkable family of enzymes performs a variety of functional roles. Enzymes UBE2V1, UBE2V2, and homologues are catalytically inactive E2-like proteins interacting with Ube2N for K63 chain formation) [Stewart 2016]; physiological function (humans have about 40 E2s that are involved in the transfer of Ub or Ub-like (Ubl) proteins (e.g. SUMO and NEDD8). Although the majority of E2s are only twice the size of Ub, this remarkable family of enzymes performs a variety of functional roles. Enzymes UBE2V1, UBE2V2, and homologues are catalytically inactive E2-like proteins interacting with Ube2N for K63 chain formation. PCNA is monoubiquitylated by the E2/E3 pair Ube2N/Ube2V2 and the RING E3 Rad5, together builds a K63-linked chain at the same site, to create a signal that promotes template-switching and engagement of the homologous recombination machinery) [Stewart 2016]; physiological function (humans have about 40 E2s that are involved in the transfer of Ub or Ub-like (Ubl) proteins (e.g. SUMO and NEDD8). Although the majority of E2s are only twice the size of Ub, this remarkable family of enzymes performs a variety of functional roles. UBE2A functions in DNA damage repair. PCNA is monoubiquitylated by the Ube2A/B (Rad6) E2s and the RING E3 Rad18 during postreplicative DNA damage repair) [Stewart 2016]; physiological function (humans have about 40 E2s that are involved in the transfer of Ub or Ub-like (Ubl) proteins (e.g. SUMO and NEDD8). Although the majority of E2s are only twice the size of Ub, this remarkable family of enzymes performs a variety of functional roles. UBE2C functions in chain-initiation of APC/C) [Stewart 2016]; physiological function (humans have about 40 E2s that are involved in the transfer of Ub or Ub-like (Ubl) proteins (e.g. SUMO and NEDD8). Although the majority of E2s are only twice the size of Ub, this remarkable family of enzymes performs a variety of functional roles. UBE2G2 acts in K48 chain-building in dependence of an E3. It is an E2 involved in the ERAD pathway) [Stewart 2016]

References:
[Tokgoez 2006] Tokgoez, Z.; Bohnsack, R.N.; Haas, A.L. Pleiotropic effects of ATP*Mg2+ binding in the catalytic cycle of ubiquitin-activating enzyme (2006), J. Biol. Chem., 281, 14729-14737.
[Plafker 2010] Plafker, K.S.; Nguyen, L.; Barneche, M.; Mirza, S.; Crawford, D.; Plafker, S.M. The ubiquitin-conjugating enzyme UbcM2 can regulate the stability and activity of the antioxidant transcription factor Nrf2 (2010), J. Biol. Chem., 285, 23064-23074.
[van Wijk 2010] van Wijk, S.J.; Timmers, H.T. The family of ubiquitin-conjugating enzymes (E2s):deciding between life and death of proteins (2010), FASEB J., 24, 981-93.
[Wee 2000] Wee, K.E.; Lai, Z.; Auger, K.R.; Ma, J.; Horiuchi, K.Y.; Dowling, R.L.; Dougherty, C.S.; Corman, J.I.; Wynn, R.; Copeland, R.A. Steady-state kinetic analysis of human ubiquitin-activating enzyme (E1) using a fluorescently labeled ubiquitin substrate (2000), J. Protein Chem., 19, 489-498.
[Aichem 2014] Aichem, A.; Catone, N.; Groettrup, M. Investigations into the auto-FAT10ylation of the bispecific E2 conjugating enzyme UBA6-specific E2 enzyme 1 (2014), FEBS J., 281, 1848-1859.
[Zulkifle 2013] Zulkifle, N. Systematic yeast two-hybrid analysis of human E2 ubiquitin-conjugating enzyme and deubiquitin (DUB) protein interactions (2013), Int. J. Biol. Chem., 7, 1-14.
[Yokota 2007] Yokota, K.; Shibata, H.; Kurihara, I.; Kobayashi, S.; Suda, N.; Murai-Takeda, A.; Saito, I.; Kitagawa, H.; Kato, S.; Saruta, T.; Itoh, H. Coactivation of the N-terminal transactivation of mineralocorticoid receptor by Ubc9 (2007), J. Biol. Chem., 282, 1998-2010.
[Park 2009] Park, Y.; Yoon, S.K.; Yoon, J.B. The HECT domain of TRIP12 ubiquitinates substrates of the ubiquitin fusion degradation pathway (2009), J. Biol. Chem., 284, 1540-1549.
[Fiesel 2014] Fiesel, F.; Moussaud-Lamodiere, E.; Ando, M.; Springer, W. A specific subset of E2 ubiquitin-conjugating enzymes regulate Parkin activation and mitophagy differently (2014), J. Cell Sci., 127, 3488-3504.
[Chakrabarti 2017] Chakrabarti, K.S.; Li, J.; Das, R.; Byrd, R.A. Conformational dynamics and allostery in E2 E3 interactions drive ubiquitination gp78 and Ube2g2 (2017), Structure, 25, 794-805.
[Hewitt 2016] Hewitt, W.M.; Lountos, G.T.; Zlotkowski, K.; Dahlhauser, S.D.; Saunders, L.B.; Needle, D.; Tropea, J.E.; Zhan, C.; Wei, G.; Ma, B.; Nussinov, R.; Waugh, D.S.; Schneekloth, J.S. Insights into the allosteric inhibition of the SUMO E2 enzyme Ubc9 (2016), Angew. Chem. Int. Ed. Engl., 55, 5703-5707 .
[Tan 2019] Tan, J.M.E.; Cook, E.C.L.; van den Berg, M.; Scheij, S.; Zelcer, N.; Loregger, A. Differential use of E2 ubiquitin conjugating enzymes for regulated degradation of the rate-limiting enzymes HMGCR and SQLE in cholesterol biosynthesis (2019), Atherosclerosis, 281, 137-142 .
[Wang 2016] Wang, D.; Tian, Y.; Wei, D.; Jing, Y.; Niu, H.; Xie, K.; Song, Y. DNA damage-induced foci of E2 ubiquitin-conjugating enzyme are detectable upon co-transfection with an interacting E3 ubiquitin ligase (2016), Biochem. Genet., 54, 147-157 .
[Alpi 2016] Alpi, A.F.; Chaugule, V.; Walden, H. Mechanism and disease association of E2-conjugating enzymes lessons from UBE2T and UBE2L3 (2016), Biochem. J., 473, 3401-3419 .
[Hsu 2018] Hsu, S.H.; Chen, S.H.; Kuo, C.C.; Chang, J.Y. Ubiquitin-conjugating enzyme E2 B regulates the ubiquitination of O6-methylguanine-DNA methyltransferase and BCNU sensitivity in human nasopharyngeal carcinoma cells (2018), Biochem. Pharmacol., 158, 327-338 .
[Stewart 2016] Stewart, M.D.; Ritterhoff, T.; Klevit, R.E.; Brzovic, P.S. E2 enzymes more than just middle men (2016), Cell Res., 26, 423-440 .
[Schelpe 2016] Schelpe, J.; Monte, D.; Dewitte, F.; Sixma, T.; Rucktooa, P. Structure of UBE2Z enzyme provides functional insight into specificity in the FAT10 protein conjugation machinery (2016), J. Biol. Chem., 291, 630-639 .
[Hill 2016] Hill, S.; Harrison, J.S.; Lewis, S.M.; Kuhlman, B.; Kleiger, G. Mechanism of lysine 48 selectivity during polyubiquitin chain formation by the Ube2R1/2 ubiquitin-conjugating enzyme (2016), Mol. Cell. Biol., 36, 1720-1732 .
[Kanack 2020] Kanack, A.; Vittal, V.; Haver, H.; Keppel, T.; Gundry, R.L.; Klevit, R.E.; Scaglione, K.M. UbcH5 interacts with substrates to participate in lysine selection with the E3 ubiquitin ligase CHIP (2020), Biochemistry, 59, 2078-2088.